Characterised fungal biosynthetic genes: ascochin (FunBGCs)

Organism: Paraphaeosphaeria sp. SJC-F9

Genes, in cluster order
- ascA (495 aa, +): FAD-linked oxidoreductase AscA

References: PMID 38815056